chinenoside V
Mus musculus, Comparative Toxicogenomics Database, MeSH C103062

Effects on cell and tissue processes:
- [Atrazine affects saponin metabolic process] which results in increased abundance of chinenoside V, in Liver (PMID 33485040)
